1-oxo-1-(5-(2-pyridyl)-2-yl)-7-phenylheptane
organism not stated, Comparative Toxicogenomics Database, MeSH C495479

1-oxo-1-(5-(2-pyridyl)-2-yl)-7-phenylheptane binds to protein:
- FAAH (PMID 21899370)

1-oxo-1-(5-(2-pyridyl)-2-yl)-7-phenylheptane results in decreased activity of protein:
- FAAH (PMID 21428410)

Interactions in context:
- 1-oxo-1-(5-(2-pyridyl)-2-yl)-7-phenylheptane binds to and results in decreased activity of FAAH protein (PMID 21830831)
